3 beta-hydroxysteroid dehydrogenase/Delta 5-->4-isomerase type 1 (gene HSD3B1, UniProt P14060, HMDBP04403, locus 1p13.1); also called 3 beta-hydroxysteroid dehydrogenase/Delta 5-->4-isomerase type I, 3-beta-HSD I, 3-beta-hydroxy-5-ene steroid dehydrogenase, 3-beta-hydroxy-Delta(5)-steroid dehydrogenase, Delta-5-3-ketosteroid isomerase, Progesterone reductase, Steroid Delta-isomerase, Trophoblast antigen FDO161G

Organism: Homo sapiens
EC: 1.1.1.145, 1.1.1.270, 1.1.1.210, 5.3.3.1
Location: Endoplasmic reticulum membrane; Mitochondrion membrane; Single-pass membrane protein; Single-pass membrane protein
General function: Involved in 3-beta-hydroxy-delta5-steroid dehydrogenase activity
Specific function: 3-beta-HSD is a bifunctional enzyme, that catalyzes the oxidative conversion of Delta(5)-ene-3-beta-hydroxy steroid, and the oxidative conversion of ketosteroids. The 3-beta-HSD enzymatic system plays a crucial role in the biosynthesis of all classes of hormonal steroids. Efficiently catalyzes the transformation of pregnenolone to progesterone, 17-alpha-hydroxypregnenolone to 17-alpha-hydroxyprogesterone, DHEA to 4-androstenedione, dihydrotestosterone to 5-alpha-androstane-3 beta,17 beta-diol, dehydroepiandrosterone to androstenedione and 5-alpha-androstan-3 beta,17 beta-diol to 5-alpha-dihydrotestosterone.
Domains: 3Beta_HSD (PF01073)

Reactions:
A 3-beta-hydroxy-Delta(5)-steroid + NAD = a 3-oxo-Delta(5)-steroid + NADH (experimental data)
reaction R04849 (experimental data)
A 3-oxo-Delta(5)-steroid = a 3-oxo-Delta(4)-steroid (experimental data)
reaction R01837 (experimental data)
reaction R02216 (experimental data)
reaction R02499 (experimental data)
reaction R02840 (experimental data)
reaction R03327 (experimental data)
reaction R04163 (experimental data)
reaction R04678 (experimental data)

Associated metabolites:
Trilostane (PMID 1944305, 2268554, 6362415, 7989460, 7996177, 8809191, 18991633); NAD; NADH; Dehydroepiandrosterone; Androstenedione; Hydrogen Ion; Pregnenolone; Progesterone; Testosterone; 5-Androstenediol; Cortisol; 11b,17a,21-Trihydroxypreg-nenolone; 17a-Hydroxypregnenolone; 17-Hydroxyprogesterone; 21-Hydroxypregnenolone; Deoxycorticosterone; 16a-Hydroxyandrost-4-ene-3,17-dione; 16a-Hydroxydehydroisoandrosterone; Cortexolone; 17alpha,21-Dihydroxypregnenolone

Pathways:
11-beta-hydroxylase deficiency (CYP11B1) (SMP00575); 17-alpha-hydroxylase deficiency (CYP17) (SMP00566); 17-Beta Hydroxysteroid Dehydrogenase III Deficiency (SMP00356); 21-hydroxylase deficiency (CYP21) (SMP00576); 3-Beta-Hydroxysteroid Dehydrogenase Deficiency (SMP00718); Adrenal Hyperplasia Type 3 or Congenital Adrenal Hyperplasia due to 21-hydroxylase Deficiency (SMP00373); Adrenal Hyperplasia Type 5 or Congenital Adrenal Hyperplasia due to 17 Alpha-hydroxylase Deficiency (SMP00372); Androgen and Estrogen Metabolism (SMP00068); Apparent mineralocorticoid excess syndrome (SMP00717); Aromatase deficiency (SMP00565); Congenital Lipoid Adrenal Hyperplasia (CLAH) or Lipoid CAH (SMP00371); Corticosterone methyl oxidase I deficiency (CMO I) (SMP00577); Corticosterone methyl oxidase II deficiency - CMO II (SMP00578); steroid biosynthesis; Steroid hormone biosynthesis (map00140); Steroidogenesis (SMP00130)

Gene Ontology:
Biological process: androgen biosynthetic process; estrogen biosynthetic process; glucocorticoid biosynthetic process; mineralocorticoid biosynthetic process; small molecule metabolic process
Cellular component: integral to membrane; mitochondrial inner membrane; mitochondrial intermembrane space; smooth endoplasmic reticulum membrane
Function: binding; catalytic activity; oxidoreductase activity; steroid dehydrogenase activity; steroid dehydrogenase activity, acting on the ch-oh group of donors, nad or nadp as acceptor; 3-beta-hydroxy-delta5-steroid dehydrogenase activity
Molecular function: 3-beta-hydroxy-delta5-steroid dehydrogenase activity; nucleotide binding; steroid delta-isomerase activity
Process: metabolic process; primary metabolic process; lipid metabolic process; steroid metabolic process; steroid biosynthetic process

References:
PMID 14702039, PMID 15489334, PMID 10391209, PMID 2779585, PMID 2139411, PMID 2082186, PMID 2243100, PMID 1920284, PMID 1401999